iSSON_1240: Extracellular exchange
Organism: Shigella sonnei Ss046
384 reactions.

Boundary reactions, extracellular space, leaves the system: Citrate; Chloramphenicol; CMP; D-Glucarate; Core oligosaccharide lipid A; Core oligosaccharide lipid A diphosphate; N,N'-diacetylchitobiose; Coprogen; Coprogen unloaded (no Fe(III)); D-Glucuronate; L-Carnitine; D-Carnitine; Cytosine; Cu+; D-Glucuronate 1-phosphate; Hydrogen cyanide; (R)-Propane-1,2-diol; (S)-Propane-1,2-diol; Cyanate; D-Cysteine; 1,4-alpha-D-glucan; 1,5-Diaminopentane; 2',3'-Cyclic AMP; 2',3'-Cyclic CMP; 2',3'-Cyclic GMP; 2',3'-Cyclic UMP; 2,3-diaminopropionate; Meso-2,6-Diaminoheptanedioate; 2-Dehydro-3-deoxy-D-gluconate; 3,4-Dihydroxyphenylacetaldehyde; 3 AMP; L-Cysteine; Cytidine; Deoxyadenosine; DAMP; Decanoate (n-C10:0); DCMP; Deoxycytidine; Dodecanoate (n-C12:0); DGMP; Deoxyguanosine; Dihydroxyacetone; DIMP C10H12N4O7P; Deoxyinosine; 3 CMP; Guanosine 3 phosphate; 3-hydroxycinnamic acid; 3-Hydroxypropanoate; 3-(3-hydroxy-phenyl)propionate; Dimethyl sulfide; Dimethyl sulfoxide; 3 UMP; L-Glutamine; 4-Aminobutanoate; 4-Hydroxyphenylacetaldehyde; Dopamine; Doxorubicin; 5-Dehydro-D-gluconate; 5-Methylthio-D-ribose; DTMP; DUMP; Deoxyuridine; (enterobacterial common antigen)x4 core oligosaccharide lipid A; Phosphoethanolamine KDO(2)-lipid (A); L-alanine-D-glutamate; L-alanine-D-glutamate-meso-2,6-diaminoheptanedioate; L-alanine-D-glutamate-meso-2,6-diaminoheptanedioate-D-alanine; L-alanine-L-glutamate; Acetate; Acetoacetate; Enterochelin; Ethanolamine; Acetaldehyde; Ethanesulfonate; L-Glutamate; Ethanol; D-Fructose 6-phosphate; Formaldehyde; N-Acetyl-D-galactosamine; N-Acetyl-D-galactosamine 1-phosphate; N-Acetyl-D-glucosamine; N-Acetyl-D-glucosamine 1-phosphate; N-Acetyl-D-mannosamine; Fe(III)dicitrate; N-Acetylmuramate; Glycine; N-Acetylneuraminate; 4-Amino-4-deoxy-L-arabinose modified core oligosaccharide lipid A; Ferric 2,3-dihydroxybenzoylserine; Fe(III)hydroxamate; Fe(III)hydoxamate, unloaded; O-Acetyl-L-serine; Ferrichrome; Adenine; Adenosine; Adenosylcobalamin; Silver; Agmatine; Ferrichrome minus Fe(III); Fe-enterobactin; Generic ferrioxamine-Fe-III; Ferroxamine minus Fe(3); 2-Oxoglutarate; Beta-Alanine; D-Glyceraldehyde; D-Alanine; L-Alanine; Formate; D-Fructose; Fructoselysine; D-Alanyl-D-alanine; Glycine betaine; D-Allose; D-Fructuronate; L-Fucose; Allantoin; Fumarate; AMP; Glycerol; N-Acetyl-D-glucosamine(anhydrous)N-Acetylmuramic acid; Fusidic acid; D-Glucose 1-phosphate; L-Arabinose; (R)-Glycerate; Arbutin; Sn-Glycero-3-phosphocholine; Sn-Glycero-3-phosphoethanolamine; Aerobactin minus Fe3; Glycerol 2-phosphate; Aerobactin; Glycerophosphoglycerol; Sn-Glycero-3-phospho-1-inositol; Glycerophosphoserine; D-Glucose 6-phosphate; L-Arginine; L-Ascorbate; L-Asparagine; Arsenite; L-Aspartate; Biotin; D-Galactose; Beta D-Galactose; Butyrate (n-C4:0); Glycerol 3-phosphate; Butanesulfonate; Cobinamide; Alpha-D-Galactose 1-phosphate; D-Galactarate; D-Galactonate; L-Galactonate.

Boundary reactions, extracellular space, leaves the system: Galactitol; Cadmium; Cys Gly; D-Galacturonate; Glycolate; D-Glucosamine; D-Glucosamine 6-phosphate; Gamma-butyrobetaine; GDP; Choline; GMP; D-Gluconate; Guanosine; Oxidized glutathione; Reduced glutathione; GTP; Nitric oxide; Nitrite; Nitrate; Novobiocin; Guanine; (O16 antigen)x4 core oligosaccharide lipid A; Superoxide anion; Xanthosine 5'-phosphate; Xanthosine; Octadecanoate (n-C18:0); Octadecenoate (n-C18:1); D-Xylose; Hydrogen; L-Xylulose; Octanoate (n-C8:0); Ornithine; Orotate; Phenylacetaldehyde; Phenethylamine; L-Phenylalanine; Protoheme; (R)-Pantothenate; Hydrogen peroxide; Propionate (n-C3:0); Propanal; Phenylpropanoate; Phosphonate; L-Proline; L-Prolinylglycine; Psicoselysine; O-Phospho-L-serine; Hydrogen sulfide; Putrescine; Pyridoxamine; Pyridoxal; Hepta-acylated core oligosaccharide lipid A (E. coli); Pyridoxine; Pyruvate; Quinate; Hepta-acylated KDO(2)-lipid (A); Alpha-D-Ribose 5-phosphate; Rifampin; D-Ribose; L-Rhamnose; D-Sorbitol; D-Serine; L-Serine; Hexadecanoate (n-C16:0); Shikimate; Sulfur dioxide; Sulfite; Hexadecenoate (n-C16:1); Spermidine; Mercury charged 2; Succinate; Sucrose; L-Histidine; Sulfoacetate; L-Homoserine; D-tartrate; L-tartrate; Taurine; Thiocyanate; Thiamin; L-Threonine; L-Threonine O-3-phosphate; Thymine; Thymidine; Trimethylamine; Trimethylamine N-oxide; Hexanoate (n-C6:0); Trehalose; L-Tryptophan; Thiosulfate; Hypoxanthine; Tetradecanoate (n-C14:0); Tetradecenoate (n-C14:1); Tetracycline; L-Idonate; Tyramine; L-Isoleucine; L-Tyrosine; Phosphotyrosine; UDP-N-acetyl-D-glucosamine; UDP-N-acetyl-D-galactosamine; UDPglucose; UDPgalactose; UDP-D-glucuronate; UMP; Uracil; IMP; Urea; Uridine; L-Valine; Xanthine; Indole; Myo-Inositol; Inosine; Isethionic acid; KDO(2)-lipid IV(A); D-Lactate; L-Lactate; Lactose; L-Leucine; KDO(2)-lipid (A); Cold adapted KDO(2)-lipid (A); Lipoate; L-Lysine; L-Lyxose; D-Malate; L-Malate; Maltose; Maltohexaose; Maltopentaose; Maltotriose; Maltotetraose; D-Mannose; D-Mannose 6-phosphate; 2(alpha-D-Mannosyl)-D-glycerate; Melibiose; Methanol; D-Methionine; L-Methionine; L-methionine-R-sulfoxide; L-Methionine Sulfoxide; Minocycline; Myo-Inositol hexakisphosphate; S-Methyl-L-methionine; D-Mannitol; Methanesulfonate; Nitrous oxide; NMN; Ferrioxamine-B-fe; 4-Hydroxyphenylacetate.

Boundary reactions, extracellular space, leaves the system: 4-Aminobenzoate; Ferrioxamine-B; Tricarballylate; Trithionate; 4-Hydroxy-L-threonine; Oxaloacetate; Salmochelin-S2-Fe-III; Ferrioxamine-E-fe; Ferrioxamine-E; Cis-Aconitate; 2-3-dihydroxybenzoylserine trimer; Tetrathionate; L Cystine; Aminoimidazole-riboside; 1-deoxy-D-xylulose; 3-Phospho-D-glycerate; Ferrioxamine-G-fe; 2-3-dihydroxybenzoylserine trimer-Fe-III; Deoxyribose; Undecaprenyl diphosphate galactose-rhamnose-mannose-abequose; Salmochelin-S4-Fe-III; D-Tagatose; D-Glycerate 2-phosphate; L-gulonate; Formamide; Residual-atoms-of-reaction-DMBZIDSYN; Membrane LPS mixture; Salmochelin-SX; 2-Aminoethylphosphonate; Ferrioxamine-G; Isocitrate; Phosphoenolpyruvate; O-antigen-x20-core-oligosaccharide-lipid-A; Diacetyl C4H6O2; Salmochelin-S4; Undecaprenyl diphosphate galactose-rhamnose-mannose-abequose-acetyl; R R 2 3 Butanediol C4H10O2; Ribitol; 3 Hydroxyphenylacetic acid; Cellobiose; Salmochelin-S2; Benzoate; 1,3-Propanediol; D-Arabitol; N Ribosylnicotinamide; Iron; KO-KDO-LIPID A; 3 Nitrotyramine; 6 Aminopenicillanic acid; 4 Hydroxyphenylacetic acid; Penicillin G; Phenylacetic acid; Salicin; D Galactosamine; Raffinose; O6 antigen x4 core oligosaccharide lipid A; D Arabinose.

Boundary reactions, extracellular space, both ways: Chloride; CO2; Co2+; Copper; Fe2+; Iron (Fe3+); Calcium; Cob(I)alamin; D-Glucose; O2; H+; Zinc; H2O; Phosphate; Selenate; Selenite; Sulfate; Tungstate; Potassium; Magnesium; Manganese; Molybdate; Sodium; Nicotinate; Ammonium; Nickel.

Boundary reactions, extracellular space, closed by default: Chitobiose.